MNXR143123: Glycerol 3 phosphate acyltransferase glycerone phosphate (yeast specific)

Reaction: 2 decanoyl-CoA + 6 dodecanoyl-CoA + 10 tetradecanoyl-CoA + 5 octadecanoyl-CoA + 27 hexadecanoyl-CoA + 24 (9Z)-octadecenoyl-CoA + 17 (9Z)-hexadecenoyl-CoA + 9 Octadecynoyl CoA n C182CoA + 100 dihydroxyacetone phosphate = 100 CoA + 1 Acyl glycerone 3 phosphate (yeast specific)
Not balanced or not checked.
Compounds:
- decanoyl-CoA (MNXM1092836; chebi:61430), C31H50N7O17P3S, charge -4, SMILES CCCCCCCCCC(=O)SCCNC(=O)CCNC(=O)[C@H](O)C(C)(C)COP(=O)([O-])OP(=O)([O-])OC[C@H]1O[C@@H](N2C=NC3=C2N=CN=C3N)[C@H](O)[C@@H]1OP(=O)([O-])[O-]
- dodecanoyl-CoA (MNXM1092909; chebi:57375), C33H54N7O17P3S, charge -4, SMILES CCCCCCCCCCCC(=O)SCCNC(=O)CCNC(=O)[C@H](O)C(C)(C)COP(=O)([O-])OP(=O)([O-])OC[C@H]1O[C@@H](N2C=NC3=C2N=CN=C3N)[C@H](O)[C@@H]1OP(=O)([O-])[O-]
- tetradecanoyl-CoA (MNXM1104283; chebi:57385), C35H58N7O17P3S, charge -4, SMILES CCCCCCCCCCCCCC(=O)SCCNC(=O)CCNC(=O)[C@H](O)C(C)(C)COP(=O)([O-])OP(=O)([O-])OC[C@H]1O[C@@H](N2C=NC3=C2N=CN=C3N)[C@H](O)[C@@H]1OP(=O)([O-])[O-]
- octadecanoyl-CoA (MNXM1104352; chebi:57394), C39H66N7O17P3S, charge -4, SMILES CCCCCCCCCCCCCCCCCC(=O)SCCNC(=O)CCNC(=O)[C@H](O)C(C)(C)COP(=O)([O-])OP(=O)([O-])OC[C@H]1O[C@@H](N2C=NC3=C2N=CN=C3N)[C@H](O)[C@@H]1OP(=O)([O-])[O-]
- hexadecanoyl-CoA (MNXM1106160; chebi:57379), C37H62N7O17P3S, charge -4, SMILES CCCCCCCCCCCCCCCC(=O)SCCNC(=O)CCNC(=O)[C@H](O)C(C)(C)COP(=O)([O-])OP(=O)([O-])OC[C@H]1O[C@@H](N2C=NC3=C2N=CN=C3N)[C@H](O)[C@@H]1OP(=O)([O-])[O-]
- (9Z)-octadecenoyl-CoA (MNXM1364155; chebi:57387), C39H64N7O17P3S, charge -4, SMILES CCCCCCCC/C=C\CCCCCCCC(=O)SCCNC(=O)CCNC(=O)[C@H](O)C(C)(C)COP(=O)([O-])OP(=O)([O-])OC[C@H]1O[C@@H](N2C=NC3=C2N=CN=C3N)[C@H](O)[C@@H]1OP(=O)([O-])[O-]
- (9Z)-hexadecenoyl-CoA (MNXM1364251; chebi:61540), C37H60N7O17P3S, charge -4, SMILES CCCCCC/C=C\CCCCCCCC(=O)SCCNC(=O)CCNC(=O)[C@H](O)C(C)(C)COP(=O)([O-])OP(=O)([O-])OC[C@H]1O[C@@H](N2C=NC3=C2N=CN=C3N)[C@H](O)[C@@H]1OP(=O)([O-])[O-]
- Octadecynoyl CoA n C182CoA (MNXM1768; biggM:ocdycacoa)
- dihydroxyacetone phosphate (MNXM77; chebi:57642), C3H5O6P, charge -2, SMILES O=C(CO)COP(=O)([O-])[O-]
- CoA (MNXM727276; chebi:57287), C21H32N7O16P3S, charge -4, SMILES CC(C)(COP(=O)([O-])OP(=O)([O-])OC[C@H]1O[C@@H](N2C=NC3=C2N=CN=C3N)[C@H](O)[C@@H]1OP(=O)([O-])[O-])[C@@H](O)C(=O)NCCC(=O)NCCS
- 1 Acyl glycerone 3 phosphate (yeast specific) (MNXM91819; biggM:1agly3p_SC)

The same reaction in each source database:
- BiGG GAT2_SC (Glycerol 3 phosphate acyltransferase glycerone phosphate (yeast specific)): Coenzyme A + 0.01 1 Acyl glycerone 3 phosphate  yeast specific C1920H3422O700P100 = 0.02 Decanoyl-CoA (n-C10:0CoA) + 0.06 Dodecanoyl-CoA (n-C12:0CoA) + Dihydroxyacetone phosphate + 0.17 Hexadecenoyl-CoA (n-C16:1CoA) + 0.24 Octadecenoyl-CoA (n-C18:1CoA) + 0.27 Palmitoyl-CoA (n-C16:0CoA) + 0.05 Stearoyl-CoA (n-C18:0CoA) + 0.1 Tetradecanoyl-CoA (n-C14:0CoA) + 0.09 Octadecynoyl CoA  n C182CoA  C39H62N7O17P3S
